OR4K13 (Homo sapiens): relations recorded in Comparative Toxicogenomics Database

OR4K13 is affected by benzo[a]pyrene [PMID 22316170, 27901495]; bisphenol A [PMID 31601247]; fulvestrant [PMID 31601247].